EC 3.4.22.43: cathepsin V (BRENDA) (part 1 of 2)

Brömme, D.; Li, Z.; Barnes, M.; Mehler, E. Human cathepsin V functional expression, tissue distribution, electrostatic surface potential, enzymatic characterization, and chromosomal localization (1999), Biochemistry, 38, 2377-2385.
Organisms: Homo sapiens
Protein: CTSV (O60911)
Substrates and products: N-benzyloxycarbonyl-L-Phe-L-Arg-4-methylcoumarin 7-amide + H2O -> N-benzyloxycarbonyl-L-Phe-L-Arg + 7-amino-4-methylcoumarin
Inhibitors (-): 4-morpholincarbonyl-Leu-homophenylalaninevinyl sulfone-phenyl; calpeptin; chymostatin; cystatin; iodoacetic acid; leupeptin; trans-epoxysuccinyl-L-leucylamido-(4-guanidino)butane (i.e. E-64)
Localisation: intracellular (the corneal enzyme stays within cells and is not secreted)
Source tissue: testis; thymus
Post-translational modification: glycoprotein (recombinant enzyme is partially and heterogenously glycosylated)
Molecular weight: 37330 Da (preproprotein, containing a 17 amino acid signal peptide, a 96 amino acid propeptide and a 221 amino acid mature region, calculation from sequence of cDNA)
pH optimum: 5.7
pH range: 4-7.2 (less than 50% of maximal activity above and below)
pH stability: 5.5 (2 h stable); 6.5 (2 h, residual acitviy); 7 (1 h, residual acitviy)
Cloning: expression in Pichia pastoris

Adachi, W.; Kawamoto, S.; Ohno, I.; Nishida, K.; Kinoshita, S.; Matsubara, K.; Okubo, K. Isolation and characterization of human cathepsin V: a major proteinase in corneal epithelium (1998), Invest. Ophthalmol. Vis. Sci., 39, 1789-1796.
Organisms: Homo sapiens
Natural substrates and products: the corneal enzyme stays within cells and is not secreted, suggesting that components of the corneal epithelium are likely substrates
Substrates and products: Bovine serum albumin + H2O -> ?
Inhibitors (-): leupeptin; trans-epoxysuccinyl-L-leucylamido-(4-guanidino)butane
Source tissue: cornea
Molecular weight: 24000 Da (mature protein, SDS-PAGE); 35500 Da (proprotein, SDS-PAGE); 37000 Da (preproprotein, SDS-PAGE); 39000 Da (glycosylated enzyme form, SDS-PAGE); 41000 Da (glycosylated enzyme form, SDS-PAGE)

Santamaria, I.; Velasco, G.; Cazorla, M.; Fueyo, A.; Campo, E.; Lopez-Otin, C. Cathepsin L2, a novel human cysteine proteinase produced by breast and colorectal carcinomas (1998), Cancer Res., 58, 1624-1630.
Organisms: Homo sapiens
Natural substrates and products: the predominant expression in thymus suggests a role in the immune system, the expression in testes suggests a role in fertilization processes, the expression in cancer cells together with its absence in normal cells suggests a role in tumor processes
Substrates and products: N-benzyloxycarbonyl-L-Arg-4-methylcoumarin 7-amide + H2O -> N-benzyloxycarbonyl-L-Arg + 7-amino-4-methylcoumarin (very low activity); N-benzyloxycarbonyl-L-Arg-L-Arg-4-methylcoumarin 7-amide + H2O -> N-benzyloxycarbonyl-L-Arg-L-Arg + 7-amino-4-methylcoumarin (very low activity); N-benzyloxycarbonyl-L-Phe-L-Arg-4-methylcoumarin 7-amide + H2O -> N-benzyloxycarbonyl-L-Phe-L-Arg + 7-amino-4-methylcoumarin
Inhibitors (-): trans-epoxysuccinyl-L-leucylamido-(4-guanidino)butane
Source tissue: brain; breast adenocarcinoma cell (ZR-75-1, Hs-578T, MDA-MB435); SW-480 cell; testis; thymus
Post-translational modification: glycoprotein (three potential N-lycosylation sites)
Cloning: expression in Escherichia coli

Somoza, J.R.; Zhan, H.; Bowman, K.K.; Yu, L.; Mortara, K.D.; Palmer, J.T.; Clark, J.M.; McGrath, M.E. Crystal structure of human cathepsin V (2000), Biochemistry, 39, 12543-12551.
Organisms: Homo sapiens
Inhibitors (-): 4-methylpiperazine-1-carboxylic acid [1-[(3-benzenesulfonyl-1-phenethylallyl)carbamoyl]-2-phenylethyl]amide (i.e. APC-3316)
Crystal structure: space group P6422, crystal structure at 1.6 A resolution
Cloning: expression in Pichia pastoris

Puzer, L.; Cotrin, S.S.; Alves, M.F.; Egborge, T.; Araujo, M.S.; Juliano, M.A.; Juliano, L.; Broemme, D.; Carmona, A.K. Comparative substrate specificity analysis of recombinant human cathepsin V and cathepsin L (2004), Arch. Biochem. Biophys., 430, 274-283.
Organisms: Homo sapiens
Substrates and products: 2-aminobenzoyl-ALRSSKQ-N-(2,4-dinitrophenyl)ethylenediamine + H2O -> ? (best substrate); 2-aminobenzoyl-EE-epsilon-amino-caproic acid-ELKLQ-N-(2,4-dinitrophenyl)ethylenediamine + H2O -> ?; 2-aminobenzoyl-ELKLQ-N-(2,4-dinitrophenyl)ethylenediamine + H2O -> ?; 2-aminobenzoyl-KK-epsilon-amino-caproic acid-ELKLQ-N-(2,4-dinitrophenyl)ethylenediamine + H2O -> ?; 2-aminobenzoyl-KLRSIKQ-N-(2,4-dinitrophenyl)ethylenediamine + H2O -> 2-aminobenzoyl-KLR + SIKQ-N-(2,4-dinitrophenyl)ethylenediamine (best substrate); 2-aminobenzoyl-KLRSSKQ-N-(2,4-dinitrophenyl)ethylenediamine + H2O -> ?; 2-aminobenzoyl-KLRSXKQ-N-(2,4-dinitrophenyl)ethylenediamine + H2O -> 2-aminobenzoyl-KLR + SXKQ-N-(2,4-dinitrophenyl)ethylenediamine (X is varied with diverse amino acids, highest activity with Ile, kinetics, detailed overview); 2-aminobenzoyl-KLRVSKQ-N-(2,4-dinitrophenyl)ethylenediamine + H2O -> ?; 2-aminobenzoyl-KLRXSKQ-N-(2,4-dinitrophenyl)ethylenediamine + H2O -> 2-aminobenzoyl-KLR + XSKQ-N-(2,4-dinitrophenyl)ethylenediamine (X is varied with diverse amino acids, highest activity with Val, kinetics, detailed overview); 2-aminobenzoyl-KLXSSKQ-N-(2,4-dinitrophenyl)ethylenediamine + H2O -> 2-aminobenzoyl-KLX + SSKQ-N-(2,4-dinitrophenyl)ethylenediamine (X is varied with diverse amino acids, highest activity with Arg, kinetics, detailed overview); 2-aminobenzoyl-KXRSSKQ-N-(2,4-dinitrophenyl)ethylenediamine + H2O -> ? (X is varied with diverse amino acids, highest activity with Leu, kinetics, detailed overview); 2-aminobenzoyl-XLRSSKQ-N-(2,4-dinitrophenyl)ethylenediamine + H2O -> ? (X is varied with diverse amino acids, highest activity with Ala, kinetics, detailed overview); kininogen fragments + H2O -> ? (kininogenase activity with high and low molecular weight kininogens; product: Lys-bradykinin is the major product); substrate and cleavage site specificity of activated recombinant enzyme, comparison to cathepsin L, overview
KM: 0.0006 mM for 2-aminobenzoyl-KLRVSKQ-N-(2,4-dinitrophenyl)ethylenediamine (recombinant enzyme, pH 5.5, 37°C); 0.0006 mM for 2-aminobenzoyl-KLRSIKQ-N-(2,4-dinitrophenyl)ethylenediamine (recombinant enzyme, pH 5.5, 37°C); 0.0008 mM for 2-aminobenzoyl-KK-epsilon-amino-caproic acid-ELKLQ-N-(2,4-dinitrophenyl)ethylenediamine (recombinant enzyme, pH 5.5, 37°C); 0.0012 mM for 2-aminobenzoyl-KLRSSKQ-N-(2,4-dinitrophenyl)ethylenediamine (recombinant enzyme, pH 5.5, 37°C); 0.0016 mM for 2-aminobenzoyl-ALRSSKQ-N-(2,4-dinitrophenyl)ethylenediamine (recombinant enzyme, pH 5.5, 37°C); 0.0017 mM for 2-aminobenzoyl-EE-epsilon-amino-caproic acid-ELKLQ-N-(2,4-dinitrophenyl)ethylenediamine (recombinant enzyme, pH 5.5, 37°C); 0.002 mM for 2-aminobenzoyl-ELKLQ-N-(2,4-dinitrophenyl)ethylenediamine (recombinant enzyme, pH 5.5, 37°C)
kcat: 0.6 s-1 for 2-aminobenzoyl-ELKLQ-N-(2,4-dinitrophenyl)ethylenediamine (recombinant enzyme, pH 5.5, 37°C); 0.9 s-1 for 2-aminobenzoyl-KLRVSKQ-N-(2,4-dinitrophenyl)ethylenediamine (recombinant enzyme, pH 5.5, 37°C); 1.3 s-1 for 2-aminobenzoyl-KLRSSKQ-N-(2,4-dinitrophenyl)ethylenediamine (recombinant enzyme, pH 5.5, 37°C); 1.3 s-1 for 2-aminobenzoyl-EE-epsilon-amino-caproic acid-ELKLQ-N-(2,4-dinitrophenyl)ethylenediamine (recombinant enzyme, pH 5.5, 37°C); 1.5 s-1 for 2-aminobenzoyl-KLRSIKQ-N-(2,4-dinitrophenyl)ethylenediamine (recombinant enzyme, pH 5.5, 37°C); 1.7 s-1 for 2-aminobenzoyl-KK-epsilon-amino-caproic acid-ELKLQ-N-(2,4-dinitrophenyl)ethylenediamine (recombinant enzyme, pH 5.5, 37°C); 4 s-1 for 2-aminobenzoyl-ALRSSKQ-N-(2,4-dinitrophenyl)ethylenediamine (recombinant enzyme, pH 5.5, 37°C)
pH optimum: 5.5-6.5 (assay at)
Temperature optimum: 37 °C (assay at)

Hagemann, S.; Guenther, T.; Dennemaerker, J.; Lohmueller, T.; Broemme, D.; Schuele, R.; Peters, C.; Reinheckel, T. The human cysteine protease cathepsin V can compensate for murine cathepsin L in mouse epidermis and hair follicles (2004), Eur. J. Cell Biol., 83, 775-780.
Organisms: Homo sapiens
Source tissue: cornea; epidermis; selective, tissue-specific expression; testis; thymus
Variants: the enzyme can complement cathepsin L-deficient mice by expression of cathepsin V in epidermis and hair follicles, the mutant mice suffer from a complex skin phenotype consisting of hair loss and epidermal hyperplasia with hyperproliferation of basal epidermal keratinocytes, acanthosis, and hyperkeratosis, overview
Cloning: transgenic expression in cathepsin L-deficient mice, phylogenetic tree
Names used: cathepsin L2

Broemme, D. Cathepsin V (2004), Handbook of Proteolytic Enzymes (Barrett, A.J., Rawlings, N.D., Woessner, J.F., eds), 2nd Ed., 1107-1109.
Organisms: Homo sapiens
Substrates and products: Albumin + H2O -> ?; MHC class II-associated invariant chain + H2O -> ?; the enzyme prefers hydrophobic residues in its S2-binding pocket, the substrate specificity is similar to cathepsin L, no cleavage of the triple-helical region of native collagen; Type I collagen + H2O -> ? (cleavage of telopeptide region); Z-Leu-Arg-7-amido-4-methylcoumarin + H2O -> Z-Leu-Arg + 7-amino-4-methylcoumarin; Z-Phe-Arg-7-amido-4-methylcoumarin + H2O -> Z-Phe-Arg + 7-amino-4-methylcoumarin
Inhibitors (-): calpeptin; cystatins; E-64; leupeptin; peptidl vinyl sulfones
Localisation: extracellular (the enzyme is secreted)
Source tissue: cornea (epithelium); epithelium (thymic and corneal); selective, tissue-specific expression; testis; thymus (epithelium)
Post-translational modification: glycoprotein (N-glycosylation of extracellular proenzyme and mature enzyme); proteolytic modification (autoactivation of the inactive extracellular zymogen at pH 4.0 and 37°C to the active mature protein)
Subunits: dimer (2 * 23999, amino acid sequence calculation of the mature enzyme, 2 * 31000, recombinant mature enzyme from insect cells and Pichia pastoris, 2 * 38000-45000, recombinant proenzyme from Pichi pastoris); three-dimensional two-domain structure analysis at 1.6 A resolution, overview
Molecular weight: 23999 Da (2 * 23999, amino acid sequence calculation of the mature enzyme, 2 * 31000, recombinant mature enzyme from insect cells and Pichia pastoris, 2 * 38000-45000, recombinant proenzyme from Pichi pastoris); 31000 Da (2 * 23999, amino acid sequence calculation of the mature enzyme, 2 * 31000, recombinant mature enzyme from insect cells and Pichia pastoris, 2 * 38000-45000, recombinant proenzyme from Pichi pastoris); 52000 Da (recombinant GST-tagged enzyme)
pH optimum: 5.5-6
pH range: bell-shaped pH profile
pH stability: rapid loss of activity at neutral pH; 4.5-5.5 (very stable)
Cloning: from cDNA libraries, the gene maps to chromosome 9q21, DNA and amino acid sequence determination and analysis, genomic organization, expression in insect cells using the baculovirus system, in Pichia pastoris, and as GST-tagged enzyme with low activity in Escherichia coli
Purification: recombinant enzyme from Pichia pastoris to homogeneity, activated mature native enzyme by hyrophobic interaction chromatography, recombinant GST-tagged enzyme from Escherichia coli by glutathione affinity chromatography
Application: diagnostics (the enzyme is a potential marker for certain colon tumors and breast cancer)
Names used: cathepsin L2; cathepsin U; the enzyme belongs to the C1A peptidase family

Kenney, M.C.; Chwa, M.; Atilano, S.R.; Tran, A.; Carballo, M.; Saghizadeh, M.; Vasiliou, V.; Adachi, W.; Brown, D.J. Increased levels of catalase and cathepsin V/L2 but decreased TIMP-1 in keratoconus corneas: evidence that oxidative stress plays a role in this disorder (2005), Invest. Ophthalmol. Vis. Sci., 46, 823-832.
Organisms: Homo sapiens
Natural substrates and products: the enzyme can stimulate H2O2 production, enzyme expression is increased in keratoconus corneas compared to healthy ones, oxidative stress might be involved in the disorder
Source tissue: cornea (normal and keratoconus corneas, the latter show a 1.5fold increased cathepsin V expression level, expression pattern, overview)
Names used: cathepsin V/L2; CV/L2

Yasuda, Y.; Li, Z.; Greenbaum, D.; Bogyo, M.; Weber, E.; Broemme, D. Cathepsin V, a novel and potent elastolytic activity expressed in activated macrophages (2004), J. Biol. Chem., 279, 36761-36770.
Organisms: Homo sapiens
Natural substrates and products: Elastin + H2O -> ? (elastin degradation activity leading to loss of elasticity in atherosclerosis)
Substrates and products: Elastin + H2O -> ? (the enzyme exhibits high elastolytic cysteine protease activity); Z-Arg-Arg-4-methoxy-2-nitroanilide + H2O -> Z-Arg-Arg + 4-methoxy-2-nitroaniline; Z-Phe-Arg-4-methylcoumarin-7-amide + H2O -> Z-Phe-Arg + 7-amino-4-methylcoumarin
Metals and ions: NaCl (stimulates at 0.3 M)
Inhibitors (-): chondroitin 4-sulfate (specific inhibition of elastolytic activity, formation of specific complexes with the enzyme, no inhibition of the activity with Z-Phe-Arg-4-methyl-7-coumaryl amide); E-64; morpholineurea-leucyl-homophenylalanine-vinylsulfone phenyl; morpholineurea-naphthyl-homophenylalanine-vinylsulfone naphthyl
KM: 0.0041 mM for Z-Phe-Arg-4-methyl-7-coumaryl amide (recombinant enzyme, pH 5.5, 25°C, in presence of 0.3 M NaCl); 0.0048 mM for Z-Phe-Arg-4-methyl-7-coumaryl amide (recombinant enzyme, pH 5.5, 25°C)
kcat: 3.4 s-1 for Z-Phe-Arg-4-methyl-7-coumaryl amide (recombinant enzyme, pH 5.5, 25°C); 3.7 s-1 for Z-Phe-Arg-4-methyl-7-coumaryl amide (recombinant enzyme, pH 5.5, 25°C, in presence of 0.3 M NaCl)
Localisation: intracellular
Source tissue: colonic cancer cell; cornea; macrophage (in plaque areas of diseased blood vessels, cathepsin expression levels during differentiation, overview); testis; thymus
Post-translational modification: proteolytic modification (the recombinant enzyme is activated by pepsin treatment and further purified by gel filtration)
pH optimum: 5.5 (assay at)
Temperature optimum: 25 °C (assay at)
pH stability: 5.5 (37°C, loss of 60% activity within 20 min)
Thermal stability: 37 °C (pH 5.5, loss of 60% activity within 20 min)
Cloning: expression in Pichia pastoris
Purification: recombinant enzyme from Pichia pastoris, further purified by gel filtration after activation by pepsin treatment

Cheng, T.; Hitomi, K.; van Vlijmen-Willems, I.M.; de Jongh, G.J.; Yamamoto, K.; Nishi, K.; Watts, C.; Reinheckel, T.; Schalkwijk, J.; Zeeuwen, P.L. Cystatin M/E is a high affinity inhibitor of cathepsin V and cathepsin L by a reactive site that is distinct from the legumain-binding site. A novel clue for the role of cystatin M/E in epidermal cornification (2006), J. Biol. Chem., 281, 15893-15899.
Organisms: Homo sapiens
Substrates and products: the human transglutaminase zymogen is no substrate for the enzyme; Z-Leu-Arg-7-amido-4-methylcoumarin + H2O -> Z-Leu-Arg + 7-amino-4-methylcoumarin
Inhibitors (-): cystatin M/E (cystatin M/E wild-type and mutant N64A show high affinity for cathepsin V, but not cystatin M/E mutant W135A)
Ki: 0.00000034 mM for mutant N64A cystatin M/E (pH 5.5, 22°C); 0.00000047 mM for wild-type cystatin M/E (pH 5.5, 22°C)
Source tissue: skin; stratum corneum
pH optimum: 5.5 (assay at)
Temperature optimum: 22 °C (assay at room temperature)
Names used: CTSV

Zeeuwen, P.L.; Ishida-Yamamoto, A.; van Vlijmen-Willems, I.M.; Cheng, T.; Bergers, M.; Iizuka, H.; Schalkwijk, J. Colocalization of cystatin M/E and cathepsin V in lamellar granules and corneodesmosomes suggests a functional role in epidermal differentiation (2006), J. Invest. Dermatol., 127, 120-128.
Organisms: Homo sapiens
Natural substrates and products: the enzyme and inhibitor cystatin M/E are involved in regulation of epidermal differentiation
Inhibitors (-): cystatin M/E (regulatory role, two distinct binding sites for cysteine proteases of the C1 peptidase family, the endogenous inhibitor is co-localized with the enzyme in lamellar granules and corneodesmosomes)
Source tissue: epithelial cell; hair follicle (localization of the enzyme in the root sheets of the hair follicle); stratum corneum (in extracellular space associated to corneodesmosomes, co-localization of the enzyme and inhibitor cystatin M/E); stratum granulosum (co-localization of the enzyme and inhibitor cystatin M/E, which are separately transported within lamellar granules)
Names used: CTSV

Helske, S.; Syvaeranta, S.; Lindstedt, K.A.; Lappalainen, J.; Oeoerni, K.; Maeyraenpaeae, M.I.; Lommi, J.; Turto, H.; Werkkala, K.; Kupari, M.; Kovanen, P.T. Increased Expression of Elastolytic Cathepsins S, K, and V and Their Inhibitor Cystatin C in Stenotic Aortic Valves (2006), Arterioscler. Thromb. Vasc. Biol., 26, 1791-1798.
Organisms: Homo sapiens
Protein: CTSV (O60911)
Substrates and products: Z-Phe-Arg-7-amido-4-methylcoumarin + H2O -> Z-Phe-Arg + 7-amino-4-methylcoumarin (role of cathepsis V and the endogenous inhibitor cystatin C in adverse extracellular matrix remodeling of stenotic aortic valves analyzed)
Inhibitors (-): cystatin C (endogenous inhibitor of cathepsin V analyzed, expression of cystatin C increased in stenotic valves, cystatin C protein particularly found in areas with infiltrates of inflammatory cells)
Specific activity: expression of cathepsin V studied by RT-PCR and immunohistochemistry, cathepsin activity in aortic valves quantified by fluorometric microassay, increased mRNA expression and high activity of cathepsin V in stenotic valves observed, association of cathepsin V and the inhibitor cystatin C with calcific aortic valve disease determined, participation in adverse extracellular matrix remodelling of stenotic aortic valves suggested; expression of cathepsin V studied by RT-PCR and immunohistochemistry, cathepsin activity quantified by fluorometric microassay, intense association of cathepsin V with neovessels of the stenotic aortic valves reveals a role in neovascularization of the valves
Source tissue: aorta (expression in aorta valve, control valves and stenotic valves analyzed); aorta endothelium (cathepsin V localized to endothelial cells in areas rich of neovascularization)
Application: medicine (studies on the role of cathepsin V and cystatin C in the pathophysiology aortic stenosis)

Burden, R.E.; Snoddy, P.; Jefferies, C.A.; Walker, B.; Scott, C.J. Inhibition of cathepsin L-like proteases by cathepsin V propeptide (2007), Biol. Chem., 388, 541-545.
Organisms: Homo sapiens
Protein: CTSV (O60911)
Substrates and products: N-benzyloxycarbonyl-L-Phe-L-Arg-4-methylcoumarin 7-amide + H2O -> N-benzyloxycarbonyl-L-Phe-L-Arg + 7-amino-4-methylcoumarin (Cbz-Phe-Arg-AMC, 25 microM used for protease inhibition assay, inhibitory conditions of cathepsin V propeptide analyzed)
Inhibitors (-): cathepsin V propeptide (CatV PP, tight-binding inhibitor)
Ki: 0.0102 mM for cathepsin V propeptide (varying concentrations tested)
Specific activity: inhibition properties of cathepsin V propeptide by fluorimetric assay determined, purification and expression of cathepsin V propeptide described, recombinant cathepsin V used for inhibition studies
Source tissue: commercial preparation (recombinant human cathepsin V for inhibition studies, N-terminal propeptide domains as inhibitors of cathepsin V)
pH optimum: 5.5 (protease inhibition assay at)
Cloning: expressed in Escherichia coli

Puzer, L.; Barros, N.M.; Paschoalin, T.; Hirata, I.Y.; Tanaka, A.S.; Oliveira, M.C.; Broemme, D.; Carmona, A.K. Cathepsin V, but not cathepsins L, B and K, may release angiostatin-like fragments from plasminogen (2008), Biol. Chem., 389, 195-200.
Organisms: Homo sapiens
Protein: CTSV (O60911)
Natural substrates and products: plasminogen + H2O -> ? (capability of recombinant human cathepsin V to hydrolyze plasminogen analyzed, physiological role for cathepsin V related to the control of neovascularization in cornea suggested)
Substrates and products: plasminogen + H2O -> ? (4.5 microM human plasminogen and 30 nM of recombinant human cathepsins V used for plasminogen digestion assay, three major products of 60, 50 and 40 kDa obtained, SDS-PAGE)
Specific activity: plasminogen digestion by cathepsin V determined by SDS-PAGE and by subsequent plasmin activity tests, sequences EKKVYL, TEQLAP and LLPNVE obtained by N-terminal sequencing compatible with cleavage sites at plasminogen F94-E95, S358-T359 and V468-L469 peptide bonds, in vitro angiogenesis Matrigel assay described, angiogenesis inhibition activity caused by plasminogen processing by cathepsin V determined
Source tissue: HUVEC cell (plasminogen processing by cathepsin V, angiogenesis inhibition activity determined in)
pH optimum: 6.5 (plasminogen digestion assay at)
Temperature optimum: 37 °C (plasminogen digestion assay at)
Cloning: recombinant human cathepsin V produced using the Pichia pastoris expression system
Purification: gel filtration, recombinant human cathepsin V

Ong, P.C.; McGowan, S.; Pearce, M.C.; Irving, J.A.; Kan, W.T.; Grigoryev, S.A.; Turk, B.; Silverman, G.A.; Brix, K.; Bottomley, S.P.; Whisstock, J.C.; Pike, R.N. DNA accelerates the inhibition of human cathepsin V by serpins (2007), J. Biol. Chem., 282, 36980-36986.
Organisms: Homo sapiens
Protein: CTSV (O60911)
Substrates and products: N-benzyloxycarbonyl-L-Phe-L-Arg-4-methylcoumarin 7-amide + H2O -> N-benzyloxycarbonyl-L-Phe-L-Arg + 7-amino-4-methylcoumarin (mechanisms of interaction between serpins, human cathepsin V and DNA analyzed, kinetic constants for substrate cleavage in the presence and absence of cofactors determined, final concentrations of cathepsin V and ds65mer DNA at 0.1 and 10 nM, final substrate concentrations ranging from 5 to 200 microM in cathepsin V buffer)
Inhibitors (-): cystatin (cystatin inhibition relies on occlusion of the active site rather than the substrate-like behavior of serpins, unaltered by addition of DNA); serpin (cofactors fine tuning serpin activity in the extracellular milieu analyzed, DNA accelerate the rate at which the model serpin MENT inhibit cathepsin V up to 50-fold, primarily effected via the protease and secondarily by the recruitment of the DNA as a template onto which cathepsin V and MENT are bound, altered substrate turnover and conformational change within the protease observed, enzyme concentration constant at 0.1 nM, serpin concentration varying between 0.5 and 60 nM with a maximum of 5 nM serpin in the presence of DNA)
KM: presence of ds65-mer DNA causes a nonsignificant decrease in the Km value for the interaction between cathepsin V and the substrate, values from about 33.1 microM to 27.5 microM measured
kcat: presence of DNA reduces the turnover rate up to 50% indicating that the binding of DNA changes the active site of cathepsin V such that the enzyme interacts with peptide substrates differently
Specific activity: interaction between cathepsin V with the model serpins MENT and SCCA-1 and with cystatin A analyzed, association rate constant (ka) for cathepsin V interaction in the presence and absence of cofactors determined, stoichiometry of inhibition (SI) in the absence and presence of cofactors determined, kinetic parameters of MENT and cystatin A in the presence of various DNA constructs ranging between 18mers and 65mers measured, binding of serpins and cathepsin V to DNA indicated by gel mobility shift analysis, electrostatic potential of human cathepsins V and effect of dsDNA on cathepsin V fluorescence indicated
Cloning: human cathepsins V expressed in Pichia pastoris
Purification: gel filtration, pre-activated before use

Mihelic, M.; Dobersek, A.; Guncar, G.; Turk, D. Inhibitory fragment from the p41 form of invariant chain can regulate activity of cysteine cathepsins in antigen presentation (2008), J. Biol. Chem., 283, 14453-14460.
Organisms: Homo sapiens
Substrates and products: benzyloxycarbonyl-Phe-Arg-7-amido-4-methylcoumarin + H2O -> benzyloxycarbonyl-Phe-Arg + 7-amino-4-methylcoumarin
Inhibitors (-): fragment p41 of major histocompatibility complex class II-associated invariant chain (inhibitory to human cathepsin V, cathepsin L, cathepsin K, cathepsin F with Ki values in the low nanomolar range. Ki values are sufficiently low to ensure complex formation at physiological concentrations. Regulation of the proteolytic activity of most of the cysteine cathepsins by the p41 fragment is an important and widespread control mechanism of antigen presentation)
Ki: 0.0000000072 mM for fragment p41 of major histocompatibility complex class II-associated invariant chain (pH 6.0, 25°C)
Crystal structure: molecular modeling of complex with fragment p41 of major histocompatibility complex class II-associated invariant chain

Elie, B.T.; Gocheva, V.; Shree, T.; Dalrymple, S.A.; Holsinger, L.J.; Joyce, J.A. Identification and pre-clinical testing of a reversible cathepsin protease inhibitor reveals anti-tumor efficacy in a pancreatic cancer model (2010), Biochimie, 92, 1618-1624.
Organisms: Homo sapiens
Inhibitors (-): VBY-825 (reversible cathepsin inhibitor with high potency against cathepsins V)
Ki: 0.00000025 mM for VBY-825 (apparent value, in 50 mM MES pH 6.5, 2.5 mM DTT, 2.5 mM EDTA, 100 mM NaCl, 0.01% (w/v) bovine serum albumin, and 10% (v/v) DMSO, at 25°C)
Source tissue: pancreatic islet cancer cell
Names used: cathepsin L2/V

Sevenich, L.; Hagemann, S.; Stoeckle, C.; Tolosa, E.; Peters, C.; Reinheckel, T. Expression of human cathepsin L or human cathepsin V in mouse thymus mediates positive selection of T helper cells in cathepsin L knock-out mice (2010), Biochimie, 92, 1674-1680.
Organisms: Homo sapiens
Natural substrates and products: Elastin + H2O -> ?
Function: physiological function (expression of CTSV rescues the reduced frequency of CD4+ T cells in cysteine protease cathepsin L-deficient mice with H-2b haplotype)
Source tissue: thymic cortex (in the human thymic cortex, CTSV is the predominately expressed protease)
Cloning: expressed in thymus of transgenic Mus musculus
Names used: cathepsin L2; CTSV

Coppini, L.P.; Barros, N.M.; Oliveira, M.; Hirata, I.Y.; Alves, M.F.; Paschoalin, T.; Assis, D.M.; Juliano, M.A.; Puzer, L.; Broemme, D.; Carmona, A.K. Plasminogen hydrolysis by cathepsin S and identification of derived peptides as selective substrate for cathepsin V and cathepsin L inhibitor (2010), Biol. Chem., 391, 561-570.
Organisms: Homo sapiens
Natural substrates and products: plasminogen + H2O -> ? (cathepsin V hydrolyzes plasminogen at Phe94-Glu95, Ser358-Thr359, and Val468-Leu469 generating angiostatin-related fragments)
Substrates and products: 2-aminobenzoyl-KPPVVLLPDQ-N-[2,4-dinitrophenyl]ethylenediamine + H2O -> 2-aminobenzoyl-KPPVV + LLPDQ-N-[2,4-dinitrophenyl]ethylenediamine; 2-aminobenzoyl-KPVSTEQLAQ-N-[2,4-dinitrophenyl]ethylenediamine + H2O -> 2-aminobenzoyl-KPVS + TEQLAQ-N-[2,4-dinitrophenyl]ethylenediamine; 2-aminobenzoyl-LFEKQ-N-[2,4-dinitrophenyl]ethylenediamine + H2O -> 2-aminobenzoyl-LF + EKQ-N-[2,4-dinitrophenyl]ethylenediamine; 2-aminobenzoyl-VLFEKKQ-N-[2,4-dinitrophenyl]ethylenediamine + H2O -> 2-aminobenzoyl-VLF + EKKQ-N-[2,4-dinitrophenyl]ethylenediamine (selective substrate for cathepsin V when compared with cathepsins B, L, and S); 2-aminobenzoyl-VLFEKKVYLQ-N-[2,4-dinitrophenyl]ethylenediamine + H2O -> 2-aminobenzoyl-VLF + EKKVY + LQ-N-[2,4-dinitrophenyl]ethylenediamine; 2-aminobenzoyl-VLFEKQ-N-[2,4-dinitrophenyl]ethylenediamine + H2O -> 2-aminobenzoyl-VLF + EKQ-N-[2,4-dinitrophenyl]ethylenediamine
kcat/KM: 496 mM-1 s-1 for 2-aminobenzoyl-KPPVVLLPDQ-N-[2,4-dinitrophenyl]ethylenediamine (at 37°C, in 0.1 M sodium acetate buffer, pH 5.5); 903 mM-1 s-1 for 2-aminobenzoyl-KPVSTEQLAQ-N-[2,4-dinitrophenyl]ethylenediamine (at 37°C, in 0.1 M sodium acetate buffer, pH 5.5); 3055 mM-1 s-1 for 2-aminobenzoyl-VLFEKKQ-N-[2,4-dinitrophenyl]ethylenediamine (at 37°C, in 0.1 M sodium acetate buffer, pH 5.5); 4277 mM-1 s-1 for 2-aminobenzoyl-VLFEKQ-N-[2,4-dinitrophenyl]ethylenediamine (at 37°C, in 0.1 M sodium acetate buffer, pH 5.5); 4528 mM-1 s-1 for 2-aminobenzoyl-LFEKQ-N-[2,4-dinitrophenyl]ethylenediamine (at 37°C, in 0.1 M sodium acetate buffer, pH 5.5); 6833 mM-1 s-1 for 2-aminobenzoyl-VLFEKKVYLQ-N-[2,4-dinitrophenyl]ethylenediamine (at 37°C, pH 5.5)
Source tissue: HUVEC cell
Cloning: expressed in Pichia pastoris

Cheng, T.; Tjabringa, G.S.; van Vlijmen-Willems, I.M.; Hitomi, K.; van Erp, P.E.; Schalkwijk, J.; Zeeuwen, P.L. The cystatin M/E-controlled pathway of skin barrier formation: expression of its key components in psoriasis and atopic dermatitis (2009), Br. J. Dermatol., 161, 253-264.
Organisms: Homo sapiens
Inhibitors (-): cystatin M/E (the antiprotease activity of cystatin M/E inhibits the activity of cathepsin V)
Expression: down-regulated (there is decreased expression of cathepsin V in lesional atopic dermatitis and psoriasis epidermis at the mRNA level as well as the protein level)
Source tissue: blood; bronchus; epiglottis; esophagus; foot sole; gingiva; heart; ileum; kidney; liver; lymph node; no expression in colon, lung, trachea, ureter, testis, heart, muscle, aorta, spleen, and mammary gland; pancreas; pharynx; skin; stomach; tongue; vocal fold
Names used: cathepsin L2/V; CTSV

Renko, M.; Sabotic, J.; Mihelic, M.; Brzin, J.; Kos, J.; Turk, D. Versatile loops in mycocypins inhibit three protease families (2010), J. Biol. Chem., 285, 308-316.
Organisms: Homo sapiens
Protein: CTSV (O60911)
Inhibitors (-): clitocypin; macrocypin-1
Ki: 0.00000008 mM for clitocypin (pH and temperature not specified in the publication); 0.00000069 mM for macrocypin-1 (pH and temperature not specified in the publication)
Crystal structure: cathepsin V in complex with clitocypin, vapor diffusion method, using 0.4 M Li2SO4, 12% (w/v) polyethylene glycol 800, 20% (v/v) glycerol
Cloning: expressed in Pichia pastoris

Zeeuwen, P.L.; Cheng, T.; Schalkwijk, J. The biology of cystatin M/E and its cognate target proteases (2009), J. Invest. Dermatol., 129, 1327-1338.
Organisms: Homo sapiens
Inhibitors (-): cystatin M/E (high-affinity inhibitor of cathepsin V, directly controls the activity of cathepsin V)
Ki: 0.00000047 mM for cystatin M/E (pH and temperature not specified in the publication)
Function: physiological function (CTSV is involved in the breakdown of corneodesmosomal proteins)
Source tissue: epidermis; hair follicle (in the root sheath of the hair follicles); stratum granulosum
Names used: CTSL2; CTSV; stratum corneum thiol protease

Wilder, C.L.; Park, K.Y.; Keegan, P.M.; Platt, M.O. Manipulating substrate and pH in zymography protocols selectively distinguishes cathepsins K, L, S, and V activity in cells and tissues (2011), Arch. Biochem. Biophys., 516, 52-57.
Organisms: Homo sapiens
Natural substrates and products: Gelatin + H2O -> ?
Inhibitors (-): E-64
Post-translational modification: glycoprotein
Subunits: x * 23000, nonglycosylated form, SDS-PAGE; x * 35000, glycoprotein, SDS-PAGE
Molecular weight: 23000 Da (x * 23000, nonglycosylated form, SDS-PAGE); 35000 Da (x * 35000, glycoprotein, SDS-PAGE)
pH range: 4-6 (cathepsin V is active at pH 4.0 and 6.0)
Cloning: cathepsin V with mutated glycosylation site is expressed in Pichia pastoris